GcvR regulon
Pseudomonas aeruginosa PAO1, RegPrecise 3

Biological process: Glycine metabolism
Effector: Glycine
Regulator family: TyrR
Regulator locus tag: PA2449
Regulog: GcvR - Pseudomonadales
Regulator type: Transcription factor
Regulation mode: activator
Size: 5 genes in 1 operons
Method: comparative genomics reconstruction; positions are relative to the first gene's start codon

Regulated operons:
Operon gcvH-gcvP-glyA-sdaA-gcvT
  Sites: CTGTAACGCTTCGGTTACGA at -264 (score 4.4); GTGGAACGAATTCGTTCCGA at -244 (score 5.6); CTGTAACGAAAGCGTTCCAT at -163 (score 5.4)
  gcvH (PA2446): Glycine cleavage system H protein
  gcvP (PA2445): Glycine dehydrogenase [decarboxylating] (glycine cleavage system P protein) (EC 1.4.4.2)
  glyA (PA2444): Serine hydroxymethyltransferase (EC 2.1.2.1)
  sdaA (PA2443): L-serine dehydratase (EC 4.3.1.17)
  gcvT (PA2442): Aminomethyltransferase (glycine cleavage system T protein) (EC 2.1.2.10)
